Ortholog: methylated-thiol--corrinoid protein
KEGG ortholog K16955
Symbol: mtsB

[Reactions catalysed]
* Methanethiol + Coenzyme M <=> 2-(Methylthio)ethanesulfonate + Hydrogen sulfide (R09997)

[Pathways]
* Sulfur metabolism (map00920)
* Metabolic pathways (map01100)

[References]
* Tallant TC et al. The MtsA subunit of the methylthiol:coenzyme M methyltransferase of Methanosarcina barkeri catalyses both half-reactions of corrinoid-dependent dimethylsulfide: coenzyme M methyl transfer. J Biol Chem 276:4485-93 (2001) PMID:11073950
